Decreased plasma Cortisol level leads to decreased oocyte maturation
Key event relationship 2278, AOP-Wiki
Upstream event: Decreased plasma Cortisol level
Downstream event: decreased oocyte maturation

Part of:
- Inhibition of 11β-hydroxylase leading to decresed population trajectory (AOP 349)